# 3beta-Hydroxy-5alpha-androstane-7,17-dione
KEGG compound C15332

Properties
* Formula: C19H28O3
* Exact mass: 304.2038
* Mol weight: 304.4238

Cross-references
* PubChem: 17396329
* ChEBI: 79834
* NIKKAJI: J1.581.920K
